SBML model, repository matthiaskoenig/sbmlutils: code_Fig3.ode

XPP model
This model was converted from XPP ode format to SBML using sbmlutils-0.1.5a6.
########################################################### # simulation code for Fig. 3; # # with "g_cl=0" (in line 135) also Fig. 4 can be produced # ########################################################### # t: time in [msec] # # v: membrane potential in [mV] # # n,h: gating variables in [1] # # n_ki: amount of potassium in the ICS in [fmol] # # n_cli: amount of chloride in the ICS in [fmol] # # vli: ICS volume in [um^3] # ######################################################
################################################## # rate equations used by solver # # factor 1000. converts from [x/msec] to [x/sec] # ################################################## v' = 1000. * V_DOT n' = 1000. * N_DOT h' = 1000. * H_DOT n_ki' = 1000. * N_KI_DOT n_cli' = 1000. * N_CLI_DOT vli' = 1000. * VLI_DOT
############################################ # initial conditions: normal resting state # ############################################ init v=-67. init n=0.070 init h=0.978 init n_ki=277.7 init n_cli=21.7 init vli=2160.
###################################################### # maximal pump rate drops from 6.8 to 0 after 50 sec # # unit: [umA/cm^2] # ###################################################### max_p = 6.8 * heav(50.-t)
####################################### # parameter to between volume models: # # s=0 -> derived volume model # # s=1 -> exponential volume model # ####################################### par s=0
######################################## # Hodgkin-Huxley like gating functions # # adiabatic value for "M" # ######################################## AN = 0.01 * (v + 34.0) / (1.0 - exp(-0.1 * (v + 34.0))) BN = 0.125 * exp(-(v + 44.0) / 80.0) AM = 0.1 * (v + 30.0) / (1.0 - exp(-0.1 * (v + 30.0))) BM = 4.0 * exp(-(v + 55.0) / 18.0) AH = 0.07 * exp(-(v + 44.0) / 20) BH = 1.0 / (1.0 + exp(-0.1 * (v + 14.0))) M = AM / (AM + BM)
##################################################################### # - resting state ion and impermeant particle amounts in [fmol] # # in the ICS (...i0) and the ECS (...e0) # # - "k,na,cl,imp" means potassium, sodium, chloride and impermeant # ##################################################################### n_ki0 = 277.7 n_ke0 = 2.8 n_nai0 = 54.6 n_nae0 = 91.3 n_cli0 = 21.7 n_cle0 = 89.8 n_impi = 318.0 n_impe = 40
############################################################################ # electroneutrality (first line) and mass conservation (second to fourth) # # conditions to compute ion amounts other than intracellular potassium and # # chloride # ############################################################################ n_nai = n_nai0 + n_ki0 - n_ki - n_cli0 + n_cli n_nae = n_nae0 + n_nai0 - n_nai n_ke = n_ke0 + n_ki0 - n_ki n_cle = n_cle0 + n_cli0 - n_cli
######################################################################## # ECS volume "vle" follows from conservation of total volume "vl_tot" # # units: [um^3] # ######################################################################## vl_tot = 2880. vle = vl_tot - vli
######################################## # ion concentrations in [mM]=[mMol/l] # ######################################## nai = n_nai / vli * 1000. nae = n_nae / vle * 1000. ki = n_ki / vli * 1000. ke = n_ke / vle * 1000. cli = n_cli / vli * 1000. cle = n_cle / vle * 1000.
################################################## # choice between two volume models: # # vli_inf0: equil. volume in derived model # # vli_inf1: equil. volume in exponential model # ###################################################### # n_i/e: total amount of particles in ICS/ECS # # p_i/e: total concentration of particles in ICS/ECS # ###################################################### n_i = n_nai + n_ki + n_cli + n_impi n_e = n_nae + n_ke + n_cle + n_impe vli_inf0 = vl_tot * n_i / (n_i + n_e)
vli0 = 2160. p_i = n_i / vli * 1000. p_e = n_e / vle * 1000. vli_inf1 = vli0 * (1.35 - 0.35*exp((p_e-p_i)/20.))
vli_inf = (1-s) * vli_inf0 + s * vli_inf1
##################### # Nernst potentials # ##################### EK = 26.64 * log(ke / ki) ENA = 26.64 * log(nae / nai) ECL =-26.64 * log(cle / cli)
############################################################################## # - different leak and gated currents "IION_l/g" in [umA/cm^2] # # - leak and gated conductances for each channel "gion_l/g" in [mS/cm^2] # # - Na/K-exchange pump current "IP" with maximal turnover rate "max_p" # ############################################################################## gna_l = 0.0175 gna_g = 100. gk_l = 0.05 gk_g = 40. par gcl_l=0.05
INA_l = gna_l * (v - ENA) INA_g = gna_g * M**3 * h * (v - ENA) IK_l = gk_l * (v - EK) IK_g = gk_g * n**4 * (v - EK) ICL_l = gcl_l * (v - ECL) IP = max_p / (1.0 + exp((25 - nai)/3.)) / (1. + exp(5.5 - ke))
##################################### # full sodium and potassium current # ##################################### INA = INA_l + INA_g + 3. * IP IK = IK_l + IK_g - 2. * IP
############################# # list of all changes rates # ##################################################################### # c: membrane capacitance in [uF/cm^2] # # conv: conversion from currents to fluxes in [fmol/msec*cm^2/uA] # # phi: gating timescale parameter in [1/msec] # # t_vl: timescale of volume dynamics in [msec] # ##################################################################### c = 1 conv = 9.55589e-5 phi = 3 t_vl = 250
V_DOT = -1. / c * (INA + IK + ICL_l) N_DOT = phi * (AN * (1 - n) - BN * n) H_DOT = phi * (AH * (1 - h) - BH * h) N_KI_DOT = -conv * IK N_CLI_DOT = conv * ICL_l VLI_DOT = 1. / t_vl * (vli_inf - vli)
#################################### # auxiliary variables for plotting # #################################### aux _ki = ki aux _ke = ke aux _nai = nai aux _nae = nae aux _cli = cli aux _cle = cle aux _EK = EK aux _ENA = ENA aux _ECL = ECL aux _vli = vli aux _vle = vle
############ # numerics # ############ @ meth=cvode @ dt=5e-4 @ maxstor=10000000, bounds=10000000 @ total=1000 @ bell=0
############################################# # plot options corresponding to Fig. 3a/b/c # ############################################# @ xhi=1000 @ nplot=4, yp1=v, yp2=_EK, yp3=_ENA, yp4=_ECL, ylo=-150, yhi=160 #@ nplot=2, yp1=_vli, yp2=_vle, ylo=0, yhi=2900 #@ nplot=6, yp1=_ki, yp2=_ke, yp3=_cli, yp4=_cle, yp5=_nai, yp6=_nae, ylo=0, yhi=150
done
This file has been produced by sbmlutils.
Copyright © 2017 Matthias Koenig
Redistribution and use of any part of this model, with or without modification, are permitted provided that the following conditions are met:
Redistributions of this SBML file must retain the above copyright notice, this list of conditions and the following disclaimer.
Redistributions in a different form must reproduce the above copyright notice, this list of conditions and the following disclaimer in the documentation and/or other materials provided with the distribution.


Rules and equations
- d(v)/dt = 1000 * V_DOT
- d(n)/dt = 1000 * N_DOT
- d(h)/dt = 1000 * H_DOT
- d(n_ki)/dt = 1000 * N_KI_DOT
- d(n_cli)/dt = 1000 * N_CLI_DOT
- d(vli)/dt = 1000 * VLI_DOT
- max_p = 6.8 * heav(50 - t)
- AN = 0.01 * (v + 34) / (1 - exp((-0.1) * (v + 34)))
- BN = 0.125 * exp((-(v + 44)) / 80)
- AM = 0.1 * (v + 30) / (1 - exp((-0.1) * (v + 30)))
- BM = 4 * exp((-(v + 55)) / 18)
- AH = 0.07 * exp((-(v + 44)) / 20)
- BH = 1 / (1 + exp((-0.1) * (v + 14)))
- M = AM / (AM + BM)
- n_ki0 = 277.7
- n_ke0 = 2.8
- n_nai0 = 54.6
- n_nae0 = 91.3
- n_cli0 = 21.7
- n_cle0 = 89.8
- n_impi = 318
- n_impe = 40
- n_nai = n_nai0 + n_ki0 - n_ki - n_cli0 + n_cli
- n_nae = n_nae0 + n_nai0 - n_nai
- n_ke = n_ke0 + n_ki0 - n_ki
- n_cle = n_cle0 + n_cli0 - n_cli
- vl_tot = 2880
- vle = vl_tot - vli
- nai = n_nai / vli * 1000
- nae = n_nae / vle * 1000
- ki = n_ki / vli * 1000
- ke = n_ke / vle * 1000
- cli = n_cli / vli * 1000
- cle = n_cle / vle * 1000
- n_i = n_nai + n_ki + n_cli + n_impi
- n_e = n_nae + n_ke + n_cle + n_impe
- vli_inf0 = vl_tot * n_i / (n_i + n_e)
- vli0 = 2160
- p_i = n_i / vli * 1000
- p_e = n_e / vle * 1000
- vli_inf1 = vli0 * (1.35 - 0.35 * exp((p_e - p_i) / 20))
- vli_inf = (1 - s) * vli_inf0 + s * vli_inf1
- EK = 26.64 * log10(ke / ki)
- ENA = 26.64 * log10(nae / nai)
- ECL = (-26.64) * log10(cle / cli)
- gna_l = 0.0175
- gna_g = 100
- gk_l = 0.05
- gk_g = 40
- INA_l = gna_l * (v - ENA)
- INA_g = gna_g * M^3 * h * (v - ENA)
- IK_l = gk_l * (v - EK)
- IK_g = gk_g * n^4 * (v - EK)
- ICL_l = gcl_l * (v - ECL)
- IP = max_p / (1 + exp((25 - nai) / 3)) / (1 + exp(5.5 - ke))
- INA = INA_l + INA_g + 3 * IP
- IK = IK_l + IK_g - 2 * IP
- c = 1
- conv = 9.55589e-05
- phi = 3
- t_vl = 250
- V_DOT = (-1) / c * (INA + IK + ICL_l)
- N_DOT = phi * (AN * (1 - n) - BN * n)
- H_DOT = phi * (AH * (1 - h) - BH * h)
- N_KI_DOT = (-conv) * IK
- N_CLI_DOT = conv * ICL_l
- VLI_DOT = 1 / t_vl * (vli_inf - vli)
- _ki = ki
- _ke = ke
- _nai = nai
- _nae = nae
- _cli = cli
- _cle = cle
- _EK = EK
- _ENA = ENA
- _ECL = ECL
- _vli = vli
- _vle = vle

Functions
- max(x, y) = {x if x > y; otherwise y}
- min(x, y) = {x if x < y; otherwise y}
- heav(x) = {0 if x < 0; 0.5 if x = 0; 1 if x > 0}

Parameters
v = -67; n = 0.07; h = 0.978; n_ki = 277.7; n_cli = 21.7; vli = 2160; s = 0; gcl_l = 0.05